palmatine biosynthesis (MetaCyc pathway; reactions matched in BKMS-react)

- (S)-scoulerine 9-O-methyltransferase (EC 2.1.1.117): S-adenosyl-L-methionine + (S)-scoulerine = S-adenosyl-L-homocysteine + (S)-tetrahydrocolumbamine
   note: natural substrates
   ids: KEGG R03835; MetaCyc 2.1.1.117-RXN; SABIO-RK 3591; BRENDA BR1438
- columbamine O-methyltransferase (EC 2.1.1.118): S-adenosyl-L-methionine + columbamine = S-adenosyl-L-homocysteine + palmatine
   note: natural substrates
   ids: KEGG R03721; MetaCyc 2.1.1.118-RXN; SABIO-RK 3482; BRENDA BR40576
- tetrahydrocolumbamine 2-O-methyltransferase (EC 2.1.1.89); (S)-scoulerine 9-O-methyltransferase (EC 2.1.1.117): S-adenosyl-L-methionine + (S)-tetrahydrocolumbamine = S-adenosyl-L-homocysteine + (S)-tetrahydropalmatine
   note: natural substrates
   ids: KEGG R04077; MetaCyc 2.1.1.89-RXN; SABIO-RK 3808; BRENDA BR43929,BS456368
- reticuline oxidase (EC 1.21.3.3): (S)-reticuline + O2 = (S)-scoulerine + H2O2
   note: natural substrates
   ids: KEGG R03831; MetaCyc RETICULINE-OXIDASE-RXN; BRENDA BR36965
- tetrahydroberberine oxidase (EC 1.3.3.8): Isocorypalmine + 2 Oxygen <=> Columbamine + 2 Hydrogen peroxide
   note: natural substrates
   ids: KEGG R03722; MetaCyc RXN-8698
- reticuline oxidase (EC 1.21.3.3); tetrahydroberberine oxidase (EC 1.3.3.8): (S)-tetrahydropalmatine + O2 = palmatine + H2O2
   note: tetrahydropalmatine oxidase; natural substrates
   ids: KEGG R08795; MetaCyc RXN-8699; BRENDA BS442681
Gene names in square brackets are Swiss-Prot proteins with that EC number.